Benzoate degradation via CoA ligation in an organism that the file does not name
Subsystem of OptFlux repository model iCM925, a genome-scale metabolic model of an organism that the file does not name. It holds 1 reaction and 1 gene.

reaction | equation | compartment | EC | gene rule | PMID
BPPH | benzp + h2o → bz + h + pi | cytoplasm | - | Cbei_4233 | -